Relations of Homo sapiens CSNK1A1L in Comparative Toxicogenomics Database, through Pathway Commons
This database curates links between chemicals and genes. Its gene-to-gene pairs are inferred by rule, often only because both genes are linked to the same chemical, so the cited papers may not show a direct effect.

CSNK1A1L is affected by CGP 52608 [PMID 28238834]; aflatoxin B1 [PMID 27153756, 30157460]; benzo[a]pyrene [PMID 27901495]; bisphenol A [PMID 31601247]; copper(II) sulfate [PMID 19549813]; sodium arsenite [PMID 29319823]; urethane [PMID 28818685].
CSNK1A1L is in a complex with RORA.